Organism: Mus musculus
Source: CORUM 5.0

Subunits:
1. Drd3
2. Slc6a3

Complex: Drd3-Slc6a3 complex